Organism: Homo sapiens

Regulation collected from pathway and interaction resources:
- UBR5 (E3 ubiquitin-protein ligase UBR5) inhibits [this gene product] [BioGRID, DOMINO, ELM, HINT, HPRD, IntAct, Lit-BM-17, SIGNOR, SPIKE; PMID 16601676, 26224628, 14685257, 20096703, 21726813]
- hsa-miR-1285 targets the mRNA of [this gene product] [ncRDeathDB; PMID 25764126]
- hsa-miR-128a targets the mRNA of [this gene product] [ncRDeathDB; PMID 25764126]
- Binding partners, no direction known: PABPC5 [HINT, HuRI, IntAct; PMID 33961781, 32296183]

Intercellular roles and location: intracellular

Target: PAIP2
Identifier: Q9BPZ3
Protein name: Polyadenylate-binding protein-interacting protein 2